4-Fluorobenzoate (cpd01583) in ModelSEED biochemistry

formula C7H4FO2, charge -1, mass 139.0; SMILES O=C([O-])c1ccc(F)cc1; InChIKey BBYDXOIZLAWGSL-UHFFFAOYSA-M

Synonyms: 4-Fluorobenzoic acid; p-fluorobenzoic acid

KEGG C02371; MetaCyc 4-FLUOROBENZOATE

Consumed in:
- NADH + O2 + H+ + 4-Fluorobenzoate => NAD + 4-Fluorocyclohexadiene-cis,cis-1,2-diol-1-carboxylate (rxn07898, EC 1.14.12.10)
- ATP + CoA + 4-Fluorobenzoate <=> PPi + AMP + 4-Fluorobenzoyl-CoA (rxn07905, EC 6.2.1.33)